# microRNA 197
KEGG ortholog K17117
Symbol: MIR197

## Functional classification
  KEGG Orthology (KO) > Brite Hierarchies > Protein families: signaling and cellular processes > Exosome
  KEGG Orthology (KO) > Brite Hierarchies > RNA family > Non-coding RNAs
  Exosome > Exosomal RNA > Exosomal RNA of haemopoietic cells
  Exosome > Exosomal RNA > Exosomal RNA of ovarian cancer cells
  Non-coding RNAs > Other eukaryotic RNA > Micro RNA

## Genes in model organisms
  Homo sapiens (human): MIR197

## References
  Hamada S et al. miR-197 induces epithelial-mesenchymal transition in pancreatic cancer cells by targeting p120 catenin. J Cell Physiol 228:1255-63 (2013) PMID:23139153
